# trehalose 2-sulfotransferase
KEGG ortholog K21014
Symbol: stf0
EC: 2.8.2.37

## Reactions catalysed
  3'-Phosphoadenylyl sulfate + alpha,alpha-Trehalose <=> Adenosine 3',5'-bisphosphate + 2-Sulfotrehalose (R10971)

## Functional classification
  KEGG Orthology (KO) > Not Included in Pathway or Brite > Unclassified: metabolism > Enzymes with EC numbers
  Enzymes > 2. Transferases > 2.8  Transferring sulfur-containing groups > 2.8.2  Sulfotransferases > 2.8.2.37  trehalose 2-sulfotransferase

## Genes in model organisms
  Mycobacterium tuberculosis H37Rv: Rv0295c

## References
  Mougous JD et al. Identification, function and structure of the mycobacterial sulfotransferase that initiates sulfolipid-1 biosynthesis. Nat Struct Mol Biol 11:721-9 (2004) PMID:15258569
